RHEA:44012: Kdo2-lipid IVA palmitoleoyltransferase

Enzyme classification: EC 2.3.1.242, Kdo2-lipid IVA palmitoleoyltransferase
Equation: (9Z)-hexadecenoyl-[ACP] + alpha-Kdo-(2->4)-alpha-Kdo-(2->6)-lipid IVA (E. coli) = (9Z)-hexadecenoyl-(Kdo)2-lipid IVA (E. coli) + holo-[ACP]
Left side:
- (9Z)-hexadecenoyl-[ACP]: GENERIC:10800; reactive part O-(S-9Z-hexadecenoylpantetheine-4'-phosphoryl)-L-serine residue (CHEBI:83989)
- alpha-Kdo-(2->4)-alpha-Kdo-(2->6)-lipid IVA (E. coli) [(KDO)2-lipid IVA(6−)]: CHEBI:60365; formula C84H148N2O37P2, charge -6; SMILES CCCCCCCCCCC[C@@H](O)CC(=O)N[C@H]1[C@H](OC[C@H]2O[C@H](OP(=O)([O-])[O-])[C@H](NC(=O)C[C@H](O)CCCCCCCCCCC)[C@@H](OC(=O)C[C@H](O)CCCCCCCCCCC)[C@@H]2O)O[C@H](CO[C@]2(C(=O)[O-])C[C@@H](O[C@]3(C(=O)[O-])C[C@@H](O)[C@@H](O)[C@@H]([C@H](O)CO)O3)[C@@H](O)[C@@H]([C@H](O)CO)O2)[C@@H](OP(=O)([O-])[O-])[C@@H]1OC(=O)C[C@H](O)CCCCCCCCCCC
Right side:
- (9Z)-hexadecenoyl-(Kdo)2-lipid IVA (E. coli) [(KDO)2-(palmitoleoyl)-lipid IVA(6−)]: CHEBI:61520; formula C100H176N2O38P2, charge -6; SMILES CCCCCC/C=C\CCCCCCCC(=O)O[C@H](CCCCCCCCCCC)CC(=O)N[C@H]1[C@H](OC[C@H]2O[C@H](OP(=O)([O-])[O-])[C@H](NC(=O)C[C@H](O)CCCCCCCCCCC)[C@@H](OC(=O)C[C@H](O)CCCCCCCCCCC)[C@@H]2O)O[C@H](CO[C@]2(C(=O)[O-])C[C@@H](O[C@]3(C(=O)[O-])C[C@@H](O)[C@@H](O)[C@@H]([C@H](O)CO)O3)[C@@H](O)[C@@H]([C@H](O)CO)O2)[C@@H](OP(=O)([O-])[O-])[C@@H]1OC(=O)C[C@H](O)CCCCCCCCCCC
- holo-[ACP]: GENERIC:9685; reactive part O-(pantetheine-4'-phosphoryl)-L-serine residue (CHEBI:64479)
Reaction SMILES (left to right): *N[C@@H](COP(=O)([O-])OCC(C)(C)[C@@H](O)C(=O)NCCC(=O)NCCSC(=O)CCCCCCC/C=C\CCCCCC)C(*)=O.CCCCCCCCCCC[C@@H](O)CC(=O)N[C@H]1[C@H](OC[C@H]2O[C@H](OP(=O)([O-])[O-])[C@H](NC(=O)C[C@H](O)CCCCCCCCCCC)[C@@H](OC(=O)C[C@H](O)CCCCCCCCCCC)[C@@H]2O)O[C@H](CO[C@]2(C(=O)[O-])C[C@@H](O[C@]3(C(=O)[O-])C[C@@H](O)[C@@H](O)[C@@H]([C@H](O)CO)O3)[C@@H](O)[C@@H]([C@H](O)CO)O2)[C@@H](OP(=O)([O-])[O-])[C@@H]1OC(=O)C[C@H](O)CCCCCCCCCCC>>[H][C@]1([C@H](O)CO)O[C@@](O[C@@H]2C[C@](OC[C@H]3O[C@@H](OC[C@H]4O[C@H](OP(=O)([O-])[O-])[C@H](NC(=O)C[C@H](O)CCCCCCCCCCC)[C@@H](OC(=O)C[C@H](O)CCCCCCCCCCC)[C@@H]4O)[C@H](NC(=O)C[C@@H](CCCCCCCCCCC)OC(=O)CCCCCCC/C=C\CCCCCC)[C@@H](OC(=O)C[C@H](O)CCCCCCCCCCC)[C@@H]3OP(=O)([O-])[O-])(C(=O)[O-])O[C@]([H])([C@H](O)CO)[C@@H]2O)(C(=O)[O-])C[C@@H](O)[C@H]1O.*N[C@@H](COP(=O)([O-])OCC(C)(C)[C@@H](O)C(=O)NCCC(=O)NCCS)C(*)=O
Status: approved, chemically balanced.
Gene Ontology function: GO:0008951 palmitoleoyl [acyl-carrier-protein]-dependent acyltransferase activity
Cross-references: EcoCyc PALMITOTRANS-RXN; MetaCyc PALMITOTRANS-RXN; KEGG R10906
Specific form of: an alpha-Kdo-(2->4)-alpha-Kdo-(2->6)-lipid IVA + a fatty acyl-[ACP] = an acyl-alpha-Kdo-(2->4)-alpha-Kdo-(2->6)-lipid IVA + holo-[ACP] (RHEA:74287)

Enzymes curated in Swiss-Prot (1 proteins, 1 organisms):
- Escherichia coli (strain K12): lpxP, Lipid A biosynthesis palmitoleoyltransferase (P0ACV2; experimental; PMID:10092655)

Literature: PMID:10092655, PMID:11830594
